# CKLF
Organism: Homo sapiens
Identifier: Q9UBR5
Protein name: Chemokine-like factor

Regulation collected from pathway and interaction resources:
1. Binding partners, no direction known: PGR [KEGG]; TMEM37 [KEGG]

Intercellular roles and location: ecm, extracellular, intracellular, ligand, secreted, transmembrane